Category: Lysyl oxidase
Organism: Homo sapiens
Source: UniProt family, family

Members (5):
- LOX, LOXL1, LOXL2, LOXL3, LOXL4